A KEGG ortholog group

## Functional classification
- KEGG Orthology (KO) > Brite Hierarchies > Protein families: genetic information processing > Transcription factors
- Transcription factors > Prokaryotic type > Helix-turn-helix > Other families

The ortholog described above: RpiR family transcriptional regulator, murPQ operon repressor
KEGG ortholog K15835
Symbol: murR

## Genes in model organisms
- Escherichia coli K-12 MG1655: murR

## Cross-references
- COG: COG1737

## References
- Jaeger T and Mayer C. The transcriptional factors MurR and catabolite activator protein regulate N-acetylmuramic acid catabolism in Escherichia coli. J Bacteriol 190:6598-608 (2008) PMID:18723630
